(R)-tetrahydroberberine:NADP+ oxidoreductase
KEGG reaction R07169

[Equation]
(R)-Canadine + 2 NADP+ <=> Berberine + 2 NADPH + 2 H+

[Compounds]
  NADPH (C00005, C21H30N7O17P3)
  NADP+ (C00006, C21H29N7O17P3)
  H+ (C00080, H)
  Berberine (C00757, C20H18NO4)
  (R)-Canadine (C11818, C20H21NO4)

[Substrate-product pairs]
  NADPH / NADP+ (RC00001)
  Berberine / (R)-Canadine (RC00798)

[Pathways]
  Isoquinoline alkaloid biosynthesis (map00950)
  Biosynthesis of secondary metabolites (map01110)

[Enzymes]
  berberine reductase (EC 1.5.1.31)

[Cross-references]
  RHEA: 21271
